Causal activity model. Organism: Homo sapiens.

1. protein-macromolecule adaptor activity, enabled by IRGM [PMID 32715615]
   input: SQSTM1 [PMID 32715615]; CGAS [PMID 32715615]
   occurs in: autophagosome membrane [PMID 30612879]
   part of: negative regulation of cGAS/STING signaling pathway [PMID 32715615]
   directly positively regulates (+) step 2 (SQSTM1 protein-macromolecule adaptor activity) [PMID 32715615]
2. protein-macromolecule adaptor activity, enabled by SQSTM1 [PMID 32715615]
   input: CGAS [PMID 32715615]
   occurs in: autophagosome [PMID 30612879]
   part of: protein targeting to vacuole involved in autophagy (part of macroautophagy (part of protein catabolic process)) [PMID 32715615]

Gene products: CGAS, IRGM, SQSTM1

Model: IRGM promotes autophagy-dependent degradation of CGAS (Human)